Myostatin/Activin-A Signaling in the Vessel Wall and Vascular Calcification
Myostatin/Activin-A Signaling in the Vessel Wall and Vascular Calcification. Pasquale Esposito, et al. Cells. 2021 Aug;10(8):2070. PMC8393536, F1

Mstn/Act-A cell signaling. Mstn/Act-A bind to ActRIIB/A on the plasma membrane, which leads to activation by phosphorylation of type-1 ALK 2, 4, 5, or 7. This in turn induces phosphorylation of SMAD2 and SMAD3 and the involvement of SMAD4 into a SMAD complex that translocates into the nucleus and elicits transcription of gene targets. SMAD7 inhibits SMAD pathway. Mstn and Act-A block AKT phosphorylation and consequently, dephosphorylated FOXO can enter the nucleus and promote the transcription and expression of atrophy specific genes. Mstn and Act-A can also signal through MAPK activation and WNT inhibition. The binding to the receptor is controlled by Mstn–Act-A propeptides and by circulating antagonists. Lastly, the ActRII/ActRIB receptor complex is inhibited by Cripto, a small GPI-anchored signaling protein. Inflammatory milieu contributes to Mstn and Act-A expression through NF-kB. Abbreviations: Act-A = activin A, ActRIIB/A = activin receptor type IIB, IIA; ALK = type-1 activin receptor serine kinase2, 4, 5, or 7; Mstn = myostatin; ERK = extracellular signal-regulated kinases; FOXO = forkhead box transcription factor; FSTL = follistatin; GPI = glycosylphosphatidylinositol-linked membrane-associated protein; IL-6 = interleukin-6; IL-1β = interleukin-1β; JNK = c-Jun N-terminal kinase; MAPKs = mitogen-activated protein kinases; NF-KB = nuclear factor kappa-light-chain-enhancer of activated B cells; P = phosphorylated; SMAD= small mothers against decapentaplegic; TNF-α = tumor necrosis factor-α; WNT = portmanteau of Wingless and integrated (WNT)/b-catenin pathway.

Possible Homo sapiens genes, matched automatically to the figure's text: MSTN, ALK, SMAD3, SMAD2, CRIPTO, TNF
